EC 2.7.1.239: alpha-D-ribose-1-phosphate 5-kinase (ATP)

Reaction catalysed:
- alpha-D-ribose 1-phosphate + ATP = alpha-D-ribose 1,5-bisphosphate + ADP + H(+)
Comments:
- The enzyme, characterized from the halophilic archaeon Halopiger xanaduensis, participates in a non-carboxylating pentose bisphosphate pathway for nucleoside degradation, which is found in some halophilic archaea. cf. EC 2.7.1.212.
Class: Transferases (EC 2.-.-.-) > Transferring phosphorus-containing groups (EC 2.7.-.-) > Phosphotransferases with an alcohol group as acceptor (EC 2.7.1.-)
Rhea reactions: alpha-D-ribose 1-phosphate + ATP = alpha-D-ribose 1,5-bisphosphate + ADP + H(+) (RHEA:29775)
Cofactors recorded on its proteins: Mg(2+) (1)

Swiss-Prot proteins (1 in 1 organisms):
- Halopiger xanaduensis (strain DSM 18323 / JCM 14033 / SH-6): Halxa_1682 (F8D4I6)
